ACOT1: pathway-derived functional interactions
Reactome functional interaction network. Organism: Homo sapiens.

- ACOT1 is acted on by [activation] PCTP.
- ACOT1 is acted on by [expression control] SREBF1.